Reaction: N(6)-biotinyl-L-lysyl-[protein] (MNXM1090155) + hydrogencarbonate (MNXM1094693) + ATP (MNXM3) = N(6)-carboxybiotinyl-L-lysyl-[protein] (MNXM1090156) + ADP (MNXM40333) + phosphate (MNXM9)
Not balanced or not checked.
Compounds:
- N(6)-biotinyl-L-lysyl-[protein] (MNXM1090155; rheaG:10505)
- hydrogencarbonate (MNXM1094693; chebi:17544), CHO3, charge -1, SMILES [H]OC(=O)[O-]
- ATP (MNXM3; chebi:30616), C10H12N5O13P3, charge -4, SMILES NC1=NC=NC2=C1N=CN2[C@@H]1O[C@H](COP(=O)([O-])OP(=O)([O-])OP(=O)([O-])[O-])[C@@H](O)[C@H]1O
- N(6)-carboxybiotinyl-L-lysyl-[protein] (MNXM1090156; rheaG:10506)
- ADP (MNXM40333; chebi:456216), C10H12N5O10P2, charge -3, SMILES NC1=NC=NC2=C1N=CN2[C@@H]1O[C@H](COP(=O)([O-])OP(=O)([O-])[O-])[C@@H](O)[C@H]1O
- phosphate (MNXM9; chebi:43474), HO4P, charge -2, SMILES [H]OP(=O)([O-])[O-]

The same reaction in each source database:
- Rhea: N(6)-biotinyl-L-lysyl-[protein] + hydrogencarbonate + ATP = N(6)-carboxybiotinyl-L-lysyl-[protein] + ADP + phosphate + H(+)

Names: biotin carboxylase
EC numbers: 6.3.4.14 (biotin carboxylase)
Source identifiers: Rhea 13501
MetaNetX MNXR165601
